Ligand: [3H]CNQX
Type: synthetic organic

Targets:
GluA1 [GRIA1] (antagonist, non-selective; human)
GluA2 [GRIA2] (antagonist, non-selective; human)
GluA3 [GRIA3] (non-selective; human)
GluA4 [GRIA4] (non-selective; human)